RC3H2 (Homo sapiens): relations recorded in Comparative Toxicogenomics Database

RC3H2 is affected by 17beta-estradiol [PMID 23019147, 32145629]; N(alpha)-methyl-L-tryptophan [PMID 31054353]; Resveratrol [PMID 23557933]; aflatoxin B1 [PMID 27153756]; bazedoxifene [PMID 19914376]; caffeine [PMID 35688186]; coumarin [PMID 35688186]; formaldehyde [PMID 27664576]; isotretinoin [PMID 20436886]; ivermectin [PMID 32959892]; methyl methanesulfonate [PMID 23649840]; methylmercury chloride [PMID 28001369]; ribonucleotide; succimer [PMID 26378955]; sunitinib [PMID 31533062]; trichostatin A [PMID 24935251]; urethane [PMID 28818685]; valproic acid [PMID 23179753, 24935251, 25979313, 27188386, 29427782].